A KEGG ortholog group

Pathways
  beta-Lactam resistance (map01501)

Functional classification
  KEGG Orthology (KO) > Brite Hierarchies > Protein families: signaling and cellular processes > Antimicrobial resistance genes
  Enzymes > 3. Hydrolases > 3.5  Acting on carbon-nitrogen bonds, other than peptide bonds > 3.5.2  In cyclic amides > 3.5.2.6  beta-lactamase
  Antimicrobial resistance genes > Gene variants > beta-Lactamase genes > Class D [MT]
  Antimicrobial resistance: KEGG signatures [br01600.html] > Signature KOs for antimicrobial resistance

This ortholog is beta-lactamase class D OXA-63.
KEGG ortholog K19212
Symbol: blaOXA-63
EC: 3.5.2.6

Cross-references
  COG: COG2602
  GO: 0008800 0008658

References
  Meziane-Cherif D et al. Genetic and biochemical characterization of OXA-63, a new class D beta-lactamase from Brachyspira pilosicoli BM4442. Antimicrob Agents Chemother 52:1264-8 (2008) doi:10.1128/AAC.00684-07
